Automatic matches of the figure's words to Homo sapiens gene names (unchecked): SREBF1, SCAP, NAT10, KLF9, NLRP3, HMGB1, ULK1, PTX3, RGL1, TFRC, MICE, UQCRB, ROCK2, CD47, SLC7A11

Caption: NAT10-mediated ac4C modification in human non-cancer diseases. A In MASLD and obesity, NAT10 enhances hepatic lipogenesis and adipogenesis by stabilizing key metabolic transcripts, including Srebf1, Scap, Srebp-1c, and KLF9; B In sepsis, NAT10 drives multi-organ injury by activating GABABR1-ROS/NLRP3 signaling and inducing neutrophil pyroptosis. In the lung, it further promotes ferroptosis via TFRC, pyroptosis via ULK1–STING pathway, and mitochondrial dysfunction through HMGB1; C In autoimmune diseases, NAT10 stabilizes PTX3 to promote fibroblast-like synoviocyte invasion in RA, regulates immune–metabolic networks in SLE, and is reduced in AS; D In cardiovascular pathologies, NAT10 facilitates cardiac hypertrophy, fibrosis, and ferroptotic injury, yet also contributes to heart regeneration following injury; E In aging, NAT10 preserves nuclear and mitochondrial integrity, while its inhibition alleviates HGPS defects
Paper: The NAT10/ac4C axis: a central nexus linking RNA acetylation to immunometabolic signaling in disease. Caiyun Shang, et al. Cell Commun Signal. 2026;24(NA). PMC13088626, F7
Pathway figure: NAT10-mediated ac4C modification in human non-cancer diseases
